A logical model

- Kinases: levels 0-1. Several proteins  Reviews: Holmberg, Trends in Biochemical Sciences, 2002 (doi:10.1016/S0968-0004(02)02207-7): NFAT inactivation by pshosphorylation.
- p105, p50: symbol NFKB1; levels 0-1. HGNC:7794  Reviews: Gantke, Cell Research, 2011 (doi:10.1038/cr.2010.173)  Gantke, Immunological Reviews, 2012 (doi:10.1111/j.1600-065X.2012.01104.x).  Papers: Beinke, Molecular and Cellular Biology, 2003 (doi.10.1128/MCB.24.21.9658).  - In BMDMs from BALB/c mice were and RAW264.7 cells.  Roget, Molecular and Cellular Biology, 2012 (doi:10.1128/MCB.01065-12).  - In mouse Bone marrow-derived macrophages (BMDM)  Choi, Journal of Biologica Chemistry, 2010 (doi:10.1074/jbc.M110.158394) - In mouse primary epithelial cells
- MAP3K7: symbol TAK1; levels 0-1. HGNC:6859  Reviews: Kawai, Cell Death and Differentiation, 2006 (doi:10.1038/sj.cdd.4401850)  Troutman, Cell Cycle, 2012 (doi:10.4161/cc.21572)  Chattopadhyay, Cytokine & growth factor reviews, 2014 (doi:10.1016/j.cytogfr.2014.06.002)  Ajibade, Trends in Immunology, 2013 (doi:10.1016/j.it.2013.03.007)
- TAB1/2/3: symbol TAB; levels 0-1. HGNC:18157 HGNC:17075 HGNC:30681  Reviews: Kawai, Cell Death and Differentiation, 2006 (doi:10.1038/sj.cdd.4401850)  Ajibade, Trends in Immunology, 2013 (doi:10.1016/j.it.2013.03.007)
- MAP3K7 cytoplasmic: symbol TAK1c; levels 0-1. Cytoplasmic TAK1  Reviews: Ajibade, Trends in Immunology, 2013 (doi:10.1016/j.it.2013.03.007)  Chattopadhyay, Cytokine & growth factor reviews, 2014 (doi:10.1016/j.cytogfr.2014.06.002)  Papers: Cui, Molecular and Cellular Biology, 2012 (doi:10.1128/MCB.00722-12) - In HEK 293 cells and HeLa cells.
- MAP2K1/2: symbol MAP2K2; levels 0-1. HGNC:6840 HGNC:6842  Reviews: Symons, Trends in Immunology, 2006 (doi:10.1016/j.it.2005.11.007)  Meng, Protein and Cell, 2011 (doi:10.1007/s13238-011-1113-3)  Gantke, Cell Research, 2011 (doi:10.1038/cr.2010.173)  Gantke, Immunological Reviews, 2012 (doi:10.1111/j.1600-065X.2012.01104.x).  Papers: Beinke, Molecular and Cellular Biology, 2003 (doi.10.1128/MCB.24.21.9658).  - In BMDMs from BALB/c mice were and RAW264.7 cells.  Roget, Molecular and Cellular Biology, 2012 (doi:10.1128/MCB.01065-12).  - In mouse Bone marrow-derived macrophages (BMDM)
- MAP2K3/6: symbol MAP2K3; levels 0-1. HGNC:6843 HGNC:6846  Reviews: Symons, Trends in Immunology, 2006 (doi:10.1016/j.it.2005.11.007)  Meng, Protein and Cell, 2011 (doi:10.1007/s13238-011-1113-3)
- MAP2K4/7: symbol MAP2K7; levels 0-1. HGNC:6844 HGNC:6847  Reviews: Symons, Trends in Immunology, 2006 (doi:10.1016/j.it.2005.11.007)  Meng, Protein and Cell, 2011 (doi:10.1007/s13238-011-1113-3)
- RPS6KA1/2, RSK1/3: symbol RPS6KA2; levels 0-1. HGNC:10430 HGNC:10431  Reviews: Cargnello, Microbiology and Molecular Biology Reviews, 2011 (doi:10.1128/MMBR.00031-10)  Papers: Zaru, Nature Immunology, 2007 (doi:10.1038/ni1517) - In mouse Dendritic Cells
- MKNK1/2, MNK1/2: symbol MKNK1; levels 0-1. HGNC:7110 HGNC:7111  Papers: Buxadé, Immunity, 2005 (doi:10.1016/j.immuni.2005.06.009) - In Jurkat T cells
- RPS6KA5/4, MSK1/2: symbol RPS6KA5; levels 0-1. HGNC:10434 HGNC:10433  Reviews: Romeo, Biochemical Journal, 2012 (doi:10.1042/BJ20110289)  Cargnello, Microbiology and Molecular Biology Reviews, 2011 (doi:10.1128/MMBR.00031-10)  Papers: Zaru, Nature Immunology, 2007 (doi:10.1038/ni1517) - In mouse Dendritic Cells  Kaiser, European Journal of Immunology, 2007 (doi:10.1002/eji.200636606) - In T cell lymphoma VL3 cell line
- MAPKAPK2/3, MK2/3: symbol MAPKAPK2; levels 0-1. HGNC:6887 HGNC:6888  Reviews: Shiryaev, cellular Signaling, 2010 (doi:10.1016/j.cellsig.2010.03.002)  Ronkina,  Biochemical Pharmacology, 2010 (doi:10.1016/j.bcp.2010.06.021)  Papers. McGuire, Molecular and Cellular biology, 2013 (doi:10.1128/MCB.01691-12).   - In RAW264.7 cells, BMDM and HeLa cells.
- TTP: symbol ZFP36; levels 0-1. HGNC:12862  Reviews: Blackshear, Biochemical Society Transactions (doi: 10.1042/bst0300945)  Ronkina,  Biochemical Pharmacology, 2010 (doi:10.1016/j.bcp.2010.06.021)  Papers: Ojilvie, The journal of Biological Chemistry, 2009 (doi:10.1074/jbc.M901229200) - In primary murine and human T cells.
- Cyc1: levels 0-1. HGNC:2579  Papers: Gotschel, Experimental Cell Research, 2008 (doi:10.1016/j.yexcr.2007.12.015):GSK3b regulates inhibitoon  b-Catenin, AP-1 and CREB. - In mouse hepatocytes.
- c-FOS: symbol FOS; levels 0-1. HGNC=3796  Reviews: Macián, Oncogene, 2001 (doi:10.1038/sj.onc.1204386): NFAT and AP-1 activation.  Smith-Garvin, Annual Review of Immunology, 2009 (doi:10.1146/annurev.immunol.021908.132706): TCR signaling and activation.   Meng, Protein and Cell, 2011 (doi:10.1007/s13238-011-1113-3):Review of cJun.  Papers:  Appleman, Journal of Immunology, 2002, (doi:10.4049/jimmunol.168.6.2729): CD28 and TCR signals mediate PI3K activation and Cell Cycle progression. - In human primary T cells.  Charvet, The Journal of Biological Chemistry, 2002 (doi:10.1074/jbc.M111627200): VAV1 and VAV2 mediate SRF activ
- c-JUN: symbol JUN; levels 0-1. HGNC=6204  Reviews: Macián, Oncogene, 2001 (doi:10.1038/sj.onc.1204386): NFAT and AP-1 activation.  Dong, Annual Review of Immunology, 2002 (doi:10.1146/annurev.immunol.20.091301.131133): MAP kinases in immune response.  Smith-Garvin, Annual Review of Immunology, 2009 (doi:10.1146/annurev.immunol.021908.132706): TCR signaling and activation.  Meng, Protein and Cell, 2011 (doi:10.1007/s13238-011-1113-3):Review of cJun.  Papers. Gotschel, Experimental Cell Research, 2008 (doi:10.1016/j.yexcr.2007.12.015):GSK3b regulates inhibitoon  b-Catenin, AP-1 and CREB. - In mouse hepatocytes.
- p65/p50 dimer: symbol NFkB; levels 0-1. HGNC:9955 (RELA) HGNC:7794 (NFkB1)  Reviews:  Coudronniere, PNAS, 2000 (10.1073/pnas.060028097): TCR/CD28 activate NFkB through PKC theta  Isakov, Annual Reviews. Immunology, 2002 (doi:10.1146/annurev.immunol.20.120701.074321): PKC theta in TCR/CD28 signaling.  Schulze-Luehrmann, Immunity, 2006 (doi:10.1016/j.immuni.2006.10.010): TCR signaling to NFkB.  Smith-Garvin, Annual Review of Immunology, 2009 (doi:10.1146/annurev.immunol.021908.132706): TCR signaling and activation.  Riha, Self/nonself, 2010 (doi:10.4161/self.1.3.12968): CD28 co-signaling.  Papers: Bauer, The Journal of Biological Chem
- cJUN/cFOS: symbol AP1; levels 0-1. HGNC=6204 HGNC=3796  Reviews: Macián, Oncogene, 2001 (doi:10.1038/sj.onc.1204386): NFAT and AP-1 activation.  Saibil, Current Opinion in Immunology, 2007 (10.1016/j.coi.2007.08.005): Anergy and Cell Cycle.  Zheng, EMBO Reports, 2008 (doi:10.1038/sj.embor.7401138): Anergy in T cells.  Meng, Protein and Cell, 2011 (doi:10.1007/s13238-011-1113-3):Review of cJun.  Papers: Yeh, Molecular and Cellular Biology, 2001 (doi:10.1128/MCB.21.14.4515-4527.2001): CREB and AP-1 promote IL-2 expression. - In Jurkat T-cell clone JH6.2 and the CD28-deficient Jurkat cell clone JF3 , and in human primary T Cells.
- NFAT1/2: symbol NFAT; levels 0-1. HGNC:7776 (NFAT1) HGNC:7775 (NFAT2)  Reviews: Macián, Oncogene, 2001 (doi:10.1038/sj.onc.1204386): NFAT and AP-1 activation.  Hogan, Genes and Development, 2003 (doi:10.1101/gad.1102703.GENES): Calcineurin/NFAT pathway.  Saibil, Current Opinion in Immunology, 2007 (10.1016/j.coi.2007.08.005): Anergy and Cell Cycle.  Zheng, EMBO Reports, 2008 (doi:10.1038/sj.embor.7401138): Anergy in T cells.  Smith-Garvin, Annual Review of Immunology, 2009 (doi:10.1146/annurev.immunol.021908.132706): TCR signaling and activation.  Gachet, General physiology and biophysics, 2009 (PMID: 20093726): Calcineuron/NF
- CREB1: levels 0-1. HGNC:2345  Reviews: Mayr, Nature Reviews. Molecular Cell Biology, 2001 (doi:10.1038/35085068): Review on CREB.  Hemmings, Cold Spring Harbor Perspectives in Biology, 2012 (doi:10.1101/cshperspect.a011189): PI3K pathway.  Papers: Yeh, Molecular and Cellular Biology, 2001 (doi:10.1128/MCB.21.14.4515-4527.2001): CREB and AP-1 promote IL-2 expression. - In Jurkat T-cell clone JH6.2 and the CD28-deficient Jurkat cell clone JF3 , and in human primary T Cells.  Yu, The Journal of Immunology, 2001 (doi:10.4049/jimmunol.166.1.284): CREB activation by TCR/CD28 signals. - In EL4 T lymphoma cells.  Applem
- Beta-catenin: symbol CTNNB1; levels 0-1. HGNC:2514  Reviews: Yu, Immunological Research, 2010 (doi:10.1007/s12026-009-8137-2): b-Catenin in t cell function.  Papers: Gotschel, Experimental Cell Research, 2008 (doi:10.1016/j.yexcr.2007.12.015):GSK3b regulates inhibitoon  b-Catenin, AP-1 and CREB. - In mouse hepatocytes.
- SRF: levels 0-1. HGNC:11291  Papers: Tartare-Deckert, Journal of Biological Chemistry, 2001 (doi:10.1074/jbc.M010588200): Vav2 and Vav1 activate c-Fos Serum Response Element. - In Simian virus 40 T antigen-transfected human leukemic Jurkat T cells (Jurkat-TAg) and Jurkat clone JE6.1.  Charvet, The Journal of Biological Chemistry, 2002 (doi:10.1074/jbc.M111627200): VAV1 and VAV2 mediate SRF activation and c-FOS expresion through RAC1/CDC42 pathways. - In Jurkat T cells (clone JE6.1), and simian virus 40 T antigen-transfected human leukemic Jurkat T cells (Jurkat-TAg).
- Remodeling of Actin cytoskeleton: symbol ActinRem; levels 0-1. Reviews: Tybulewicz, Current Opinion in Immunology, 2005 (doi:10.1016/j.coi.2005.04.003): Review on VAV proteins.   Gu, Immunological Reviews, 2009 (doi:10.1111/j.1600-065X.2008.00751.x): Review on Abl.  Smith-Garvin, Annual Review of Immunology, 2009 (doi:10.1146/annurev.immunol.021908.132706): TCR signaling and activation.  Matalon, Immunological Reviews, 2013 (doi:10.1111/imr.12112): Actin remodeling  Papers: Kaga, Journal of Immunology, 1998: Rac1 in the rearrangement of Cytoskeleton. - In mouse T cell line EL4.  Kim, Nature, 2000 (doi:10.1038/35004513): Regulations of WASp activation. - P
- PICytokines: levels 0-1. Reviews. Kovalovsky, Journal of Neuroimmunology, 2000 (doi:10.1016/S0165-5728(00)00298-8): Th1 and th2 Cytokines.  Macián, Oncogene, 2001 (doi:10.1038/sj.onc.1204386): NFAT and AP-1 activation.  Hermann-Kleiter, BLOOD, 2010 (doi:10.1182/blood-2009-10-233585.): NFAT medaited cytokine expression.
- AICytokines: levels 0-1. Reviews: Kovalovsky, Journal of Neuroimmunology, 2000 (doi:10.1016/S0165-5728(00)00298-8): Th1 and th2 Cytokines.  Macián, Oncogene, 2001 (doi:10.1038/sj.onc.1204386): NFAT and AP-1 activation.  Baine, Immunological Reviews, 2009 (doi:10.1111/j.1600-065X.2009.00817.x): NFAT induces anti-inflammatory cytokins.  Hermann-Kleiter, BLOOD, 2010 (doi:10.1182/blood-2009-10-233585.): NFAT medaited cytokine expression.  Papers: Rincón, Molecular and Cellular Biology, 1997 (PMID:032280): NFAT induce Th2 differentiation. - In T cells from lymph nodes of NFAT-Luc transgenic mice.
- Cell cycle progression: symbol CellCycleProg; levels 0-1. Reviews: Bauer, Molecular Immunology, 2002 (10.1016/S0161-5890(02)00011-1): PKC and Akt are partners in TCR/CD28 signaling.  Okkenhaug, Biochemical Society Transactions, 2004: PI3K role in T cell activation.  Saibil, Current Opinion in Immunology, 2007 (10.1016/j.coi.2007.08.005): Anergy and Cell Cycle.  Smith-Garvin, Annual Review of Immunology, 2009 (doi:10.1146/annurev.immunol.021908.132706): TCR signaling and activation.  Meng, Protein and Cell, 2011 (doi:10.1007/s13238-011-1113-3):Review of cJun.  Newton, Frontiers in Immunology, 2012 (10.3389/fimmu.2012.00151): PTEN in T cells.  Chen, Na
- Survival: levels 0-1. Reviews: Bauer, Molecular Immunology, 2002 (doi:10.1016/S0161-5890(02)00011-1): PKC and Akt are partners in TCR/CD28 signaling.  Okkenhaug, Biochemical Society Transactions, 2004 (doi:10.1042/): PI3K role in T cell activation.  Takada, Nature Reviews. Immunology, 2009 (doi:10.1038/nri2657): T cell homeostasis.  Riha, Self/nonself, 2010 (doi:10.4161/self.1.3.12968): CD28 co-signaling.  Meng, Protein and Cell, 2011 (doi:10.1007/s13238-011-1113-3):Review of cJun.  Hemmings, Cold Spring Harbor Perspectives in Biology, 2012 (doi:10.1101/cshperspect.a011189): PI3K pathway.  Newton, Frontiers in Immu
- Anergy: levels 0-1. Reviews: Macián, Oncogene, 2001 (doi:10.1038/sj.onc.1204386): NFAT and AP-1 activation.  Saibil, Current Opinion in Immunology, 2007 (10.1016/j.coi.2007.08.005): Anergy and Cell Cycle.  Zheng, EMBO Reports, 2008 (doi:10.1038/sj.embor.7401138): Anergy in T cells.  Baine, Immunological Reviews, 2009 (doi:10.1111/j.1600-065X.2009.00817.x): NFAT induces anti-inflammatory cytokins.

Logical rules
- MyD88: level 1 if TLR5; otherwise 0
   inputs: TLR5 (activates)
- TRIF1: level 1 if TLR5; otherwise 0
   inputs: TLR5 (activates)
- TRAF6: level 1 if IRAK1; otherwise 0
   inputs: IRAK1 (activates)
- TCR with phosphorylated ITAMs: level 1 if TCR and (FYN or LCK) and ((not PTPN22 and not CCBLp) or (FYN and LCK)); otherwise 0
   inputs: CCBLp (inhibits), PTPN22 (inhibits), TCR (activates), FYN (activates), LCK1 (activates)
- CD28 with phosphorylated ITAMs: level 1 if CD28 and (LCK or FYN); otherwise 0
   inputs: FYN (activates), CD28 (activates), LCK1 (activates)
- CD6p: level 1 if CD6 and ZAP70; otherwise 0
   inputs: ZAP70 (activates), CD6 (activates)
- LCKr: level 1 if CD45 or LCKr; otherwise 0
   inputs: PTPRC (activates), CSK (inhibits), LCKr (activates)
- LCK1: level 1 if TCR and LCKr and CD4; otherwise 0
   inputs: PTPN22 (inhibits), CD4 (activates), TCR (activates), CD28 (activates), PTPN6 (inhibits), LCKr (activates)
- FYN: level 1 if TCR and LCK and not PTPN6; otherwise 0
   inputs: TCR (activates), LCK1 (activates), PTPN6 (inhibits)
- ABL1: level 1 if FYN or LCK; otherwise 0
   inputs: FYN (activates), LCK1 (activates)
- ZAP70: level 1 if TCRp and (LCK or FYN or ABL1); otherwise 0
   inputs: CCBLp (inhibits), ABL1 (activates), PTPN22 (inhibits), FYN (activates), LCK1 (activates), CD28 with phosphorylated ITAMs (activates), TCR with phosphorylated ITAMs (activates)
- LAT: level 1 if ZAP70 or LCK; otherwise 0
   inputs: LCK1 (activates), ZAP70 (activates)
- SLP-76: level 1 if ZAP70 and (LAT or CD6p) and (not PTPN6 or (GRAP2 and VAV1)); otherwise 0
   inputs: CD6p (activates), ZAP70 (activates), VAV1 (activates), LAT (activates), PTPN6 (inhibits), GADS (activates)
- PIK3CD, P110: level 1 if PIK3R1; otherwise 0
   inputs: p85a (activates)
- BCAP: level 1 if MyD88; otherwise 0
   inputs: MyD88 (activates)
- IRAK4: level 1 if TICAM1 or MyD88; otherwise 0
   inputs: TRIF1 (activates), MyD88 (activates)
- IRAK1: level 1 if IRAK4 and (TICAM1 or MyD88); otherwise 0
   inputs: TRIF1 (activates), MyD88 (activates), IRAK4 (activates)
- CSK: level 1 if PAG1 and not PTPN11; otherwise 0
   inputs: PTPN11 (inhibits), PAG1 (activates)
- DAG: level 1 if PLCg; otherwise 0
   inputs: PLC gamma1 (activates), DGKz and DGKa (inhibits)
- DGKz and DGKa: level 1 if RASGRP1; otherwise 0
   inputs: RASGRP (activates)
- Glk: level 1 if PDPK1 and LCK; otherwise 0
   inputs: LCK1 (activates), PDK1 (activates)
- PRKCQ: level 1 if DAG and VAV1 and (MAP4K3 or PDPK1 or Akt or LCK); otherwise 0
   inputs: DAG (activates), LCK1 (activates), VAV1 (activates), Akt1/2 (activates), Glk (activates), PDK1 (activates)
- GAB2: level 1 if ZAP70 and LAT and GRB2 and GRAP2; otherwise 0
   inputs: ASH (activates), ZAP70 (activates), LAT (activates), GADS (activates)
- GADS: level 1 if LAT; otherwise 0
   inputs: LAT (activates)
- VAV1: level 1 if ZAP70 and SH3BP2 and PIP3; otherwise 0
   inputs: 3BP2 (activates), PTPN22 (inhibits), CD6p (activates), ZAP70 (activates), PIP3 (activates)
- VAV2: level 1 if SH3BP2 and PIP3; otherwise 0
   inputs: 3BP2 (activates), PIP3 (activates)
- ASH: level 1 if LAT or CD28p; otherwise 0
   inputs: LAT (activates), CD28 with phosphorylated ITAMs (activates)
- SOS1: level 1 if GRB2; otherwise 0
   inputs: ASH (activates)
- GSK3b: level 1 if not Akt; otherwise 0
   inputs: Akt1/2 (inhibits)
- HPK1: level 1 if LAT; otherwise 0
   inputs: LAT (activates)
- NEMO, IKKG: level 1 if CARD11a or (TAK1c and TRAF6); otherwise 0
   inputs: CARD11a (activates), MAP3K7 cytoplasmic (activates), TRAF6 (activates)
- IKBa: level 1 if not IKBKB; otherwise 0
   inputs: p65/p50 dimer (activates), CHUK_IKBKB (inhibits)
- CHUK_IKBKB: level 1 if IKBKG and (PKCtheta or MAP3K8 or Camk2 or TAK1c) and (not TNFAIP3 or (PKCtheta and MAP3K8) or (TAK1c and Camk2) or (PKCtheta and Camk2) or (Camk2 and MAP3K8) or (MAP3K8 and TAK1c) or (PKCtheta and TAK1c)); otherwise 0
   inputs: NEMO, IKKG (activates), A20 (inhibits), MAP3K7 cytoplasmic (activates), Camk2a/b (activates), PRKCQ (activates), MAP3K8 (activates)
- MAPK8/9, JNK1/2: level 1 if (MAP3K1 or MAP2K4 or MAP2K7) and (not DUSP or (MAP3K1 and MAP2K4) or (MAP3K1 and MAP2K7) or (MAP2K4 and MAP2K7)); otherwise 0
   inputs: MEK4, MKK4, JNKK1 (activates), DUSP14, DUSP16 (inhibits), MAP2K4/7 (activates), MEKK1 (activates)
- ERK1/2, MAPK1/3: level 1 if MAP2K1 or MAP2K2 or MAP3K8; otherwise 0
   inputs: MAP2K1/2 (MAP2K2) (activates), DUSP14, DUSP16 (inhibits), MAP3K8 (activates), MAP2K1/2 (MAP2K1) (activates)
- P38a: level 1 if not DUSP and (MAP3K1 or MAP2K3 or RAC1p1); level 1 if ZAP70 and MAP3K1 and MAP2K3; level 1 if ZAP70 and MAP3K1 and RAC1p1; level 1 if ZAP70 and MAP2K3 and RAC1p1; level 1 if MAP3K1 and MAP2K3 and RAC1p1; level 1 if ZAP70 and not DUSP and not GADD45A; otherwise 0
   inputs: Phosphorylated RAC1 (activates), MAP2K3/6 (activates), ZAP70 (activates), DUSP14, DUSP16 (inhibits), GADD45A (inhibits), MEKK1 (activates)
- IP3: level 1 if PLCg; otherwise 0
   inputs: PLC gamma1 (activates)
- LIK: level 1 if LCP2 and LCK and ZAP70 and PIP3; otherwise 0
   inputs: LCK1 (activates), ZAP70 (activates), SLP-76 (activates), PIP3 (activates)
- MAP2K1/2 (MAP2K1): level 1 if RAF1 or CDC42 or RAC1p2 or MAP3K1; otherwise 0
   inputs: Phosphorylated RAC2 (activates), MEKK1 (activates), G25K (activates), RAF1 (activates)
- MEKK1: level 1 if CDC42 or MAP4K1 or RAC1p2; otherwise 0
   inputs: HPK1 (activates), Phosphorylated RAC2 (activates), G25K (activates)
- MEK4, MKK4, JNKK1: level 1 if MAP3K1 or MAP3K11; otherwise 0
   inputs: MEKK11 or MLK3 (activates), MEKK1 (activates)
- MEKK11 or MLK3: level 1 if MAP4K1 or RAC1p1; otherwise 0
   inputs: Phosphorylated RAC1 (activates), HPK1 (activates)
- PDK1: level 1 if PIP3 or MAPKAPK2; otherwise 0
   inputs: PIP3 (activates), MAPKAPK2/3, MK2/3 (activates)
- p85a: level 1 if (LCP2 and CD28p) or (PIK3AP1 and (not CBLB or LCP2 or CD28p)); otherwise 0
   inputs: RNF56 (inhibits), SLP-76 (activates), BCAP (activates), CD28 with phosphorylated ITAMs (activates)
- PIP3: level 1 if PI3K and not INPP5D and not PTEN; otherwise 0
   inputs: PIK3CD, P110 (activates), SHIP1 (inhibits), TEP1 (inhibits)
- Akt1/2: level 1 if PIP3 and (mTOR or PDPK1); otherwise 0
   inputs: FRAP (activates), PIP3 (activates), PDK1 (activates)
- PLC gamma1: level 1 if LAT and LCP2 and (ITK or TXK or ZAP70); otherwise 0
   inputs: LIK (activates), ZAP70 (activates), SLP-76 (activates), LAT (activates), RLK (activates)
- FKHR: level 1 if not Akt; otherwise 0
   inputs: Akt1/2 (inhibits)
- P27K: level 1 if Foxo1; otherwise 0
   inputs: FKHR (activates)
- P21C: level 1 if not Akt; otherwise 0
   inputs: Akt1/2 (inhibits)
- BCL2L1: level 1 if NFkB and not BAD; otherwise 0
   inputs: p65/p50 dimer (activates), BCL2L8 (inhibits)
- RHEB2: level 1 if Akt or PDPK1; otherwise 0
   inputs: Akt1/2 (activates), PDK1 (activates)
- RNF56: level 1 if not LCK and not PKCtheta; otherwise 0
   inputs: LCK1 (inhibits), PRKCQ (inhibits)
- CCBLp: level 1 if CCBL and FYN; otherwise 0
   inputs: FYN (activates), CCBL (activates)
- G25K: level 1 if VAV1; otherwise 0
   inputs: VAV1 (activates)
- TEP1: level 1 if Foxo1 and not LCK; otherwise 0
   inputs: FKHR (activates), LCK1 (inhibits)
- SHIP1: level 1 if not LCK; otherwise 0
   inputs: LCK1 (inhibits)
- PTPN6: level 1 if (FYN or LCK) and not ERK; otherwise 0
   inputs: ERK1/2, MAPK1/3 (inhibits), FYN (activates), LCK1 (activates)
- PTPN11: level 1 if GAB2; otherwise 0
   inputs: GAB2 (activates)
- A20: level 1 if NFkB; otherwise 0
   inputs: p65/p50 dimer (activates)
- DUSP14, DUSP16: level 1 if AP1 and CREB1; otherwise 0
   inputs: CREB1 (activates), cJUN/cFOS (activates)
- PAG1: level 1 if FYN and not TCR; otherwise 0
   inputs: TCR (inhibits), FYN (activates)
- PPP3CA/B, CALNA: level 1 if CALM1 and not Cabin1 and not RCAN1 and not Akap5; otherwise 0
   inputs: Akap79 (inhibits), Cabin1 (inhibits), Calmodulin 1 (activates), Calcipressin (inhibits)
- Calmodulin 1: level 1 if Ca; otherwise 0
   inputs: Ca (activates)
- Camk2a/b: level 1 if CALM1; otherwise 0
   inputs: Calmodulin 1 (activates)
- CAMKIV: level 1 if CALM1; otherwise 0
   inputs: Calmodulin 1 (activates)
- CARD11a: level 1 if Bcl10 and Malt1 and CARD11; otherwise 0
   inputs: Malt1 (activates), CARMA1 (activates), CIPER (activates)
- CARMA1: level 1 if PKCtheta; otherwise 0
   inputs: PRKCQ (activates)
- BCL2L8: level 1 if not Akt; otherwise 0
   inputs: Akt1/2 (inhibits)
- Ca: level 1 if IP3; otherwise 0
   inputs: IP3 (activates)
- Cabin1: level 1 if not Camk4; otherwise 0
   inputs: CAMKIV (inhibits)
- Phosphorylated RAC1: level 1 if RAC1 and VAV1; otherwise 0
   inputs: p21-RAC1 or TC25 (activates), VAV1 (activates)
- Phosphorylated RAC2: level 1 if RAC1 and VAV2; otherwise 0
   inputs: p21-RAC1 or TC25 (activates), VAV2 (activates)
- RAF1: level 1 if HRAS; otherwise 0
   inputs: p21Ras, HRAS1 (activates)
- p21Ras, HRAS1: level 1 if (RASGRP1 or SOS) and (not RASA1 or (RASGRP1 and SOS)); otherwise 0
   inputs: SOS1 (activates), RASGRP (activates), RASA1 (inhibits)
- RASGRP: level 1 if DAG and Ca and PKCtheta; otherwise 0
   inputs: DAG (activates), PRKCQ (activates), Ca (activates)
- RLK: level 1 if LCK; otherwise 0
   inputs: LCK1 (activates)
- RSK1: level 1 if ERK; otherwise 0
   inputs: ERK1/2, MAPK1/3 (activates)
- 3BP2: level 1 if LAT and ZAP70; otherwise 0
   inputs: ZAP70 (activates), LAT (activates)
- WASF2: level 1 if RAC1p1 and ABL1; otherwise 0
   inputs: Phosphorylated RAC1 (activates), ABL1 (activates)
- WASp: level 1 if CDC42; otherwise 0
   inputs: G25K (activates)
- HS1: level 1 if ITK and ABL1; otherwise 0
   inputs: ABL1 (activates), LIK (activates)
- ARP2/3 or ACTR2/3: level 1 if (WAS or WAVE) and HCLS1; otherwise 0
   inputs: WASp (activates), HS1 (activates), WASF2 (activates)
- FRAP: level 1 if P38a; otherwise 0
   inputs: P38a (activates)
- MAP3K8: level 1 if (Akt and IKBKB) or ((Akt or IKBKB) and not NFKB1); otherwise 0
   inputs: p105, p50 (inhibits), Akt1/2 (activates), CHUK_IKBKB (activates)
- p105, p50: level 1 if not IKBKB and not MAP3K8; otherwise 0
   inputs: MAP3K8 (inhibits), CHUK_IKBKB (inhibits)
- MAP3K7: level 1 if TAB and TRAF6; otherwise 0
   inputs: TRAF6 (activates), TAB1/2/3 (activates)
- TAB1/2/3: level 1 if TRAF6; otherwise 0
   inputs: TRAF6 (activates)
- MAP3K7 cytoplasmic: level 1 if TAK1; otherwise 0
   inputs: MAP3K7 (activates)
- MAP2K1/2 (MAP2K2): level 1 if MAP3K8; otherwise 0
   inputs: MAP3K8 (activates)
- MAP2K3/6: level 1 if TAK1c; otherwise 0
   inputs: MAP3K7 cytoplasmic (activates), Akt1/2 (inhibits)
- MAP2K4/7: level 1 if TAK1c; otherwise 0
   inputs: MAP3K7 cytoplasmic (activates)
- RPS6KA1/2, RSK1/3: level 1 if MAPKAPK2 or ERK; otherwise 0
   inputs: ERK1/2, MAPK1/3 (activates), MAPKAPK2/3, MK2/3 (activates)
- MKNK1/2, MNK1/2: level 1 if P38a or ERK; otherwise 0
   inputs: ERK1/2, MAPK1/3 (activates), P38a (activates)
- RPS6KA5/4, MSK1/2: level 1 if P38a or ERK; otherwise 0
   inputs: ERK1/2, MAPK1/3 (activates), P38a (activates)
- MAPKAPK2/3, MK2/3: level 1 if P38a; otherwise 0
   inputs: P38a (activates)
- TTP: level 1 if CREB1 and not MAPKAPK2 and not ZFP36; otherwise 0
   inputs: CREB1 (activates), TTP (inhibits), MAPKAPK2/3, MK2/3 (inhibits)
- Cyc1: level 1 if not GSK3b; otherwise 0
   inputs: GSK3b (inhibits)
- c-FOS: level 1 if (ERK or RPS6KA5) and SRF; otherwise 0
   inputs: ERK1/2, MAPK1/3 (activates), SRF (activates), RPS6KA5/4, MSK1/2 (activates)
- c-JUN: level 1 if JNK and not GSK3b; otherwise 0
   inputs: MAPK8/9, JNK1/2 (activates), GSK3b (inhibits)
- p65/p50 dimer: level 1 if (IKBKB or Camk4 or Akt) and not NFKB1 and not NFKBIA; otherwise 0
   inputs: p105, p50 (inhibits), Akt1/2 (activates), p65/p50 dimer (activates), IKBa (inhibits), CHUK_IKBKB (activates), CAMKIV (activates)
- cJUN/cFOS: level 1 if FOS and JUN; otherwise 0
   inputs: c-FOS (activates), c-JUN (activates), cJUN/cFOS (activates)
- NFAT1/2: level 1 if PPP3C and not Kinases; otherwise 0
   inputs: Kinases (inhibits), PPP3CA/B, CALNA (activates), GSK3b (inhibits)
- CREB1: level 1 if RPS6KA1 or Camk2 or Camk4 or RPS6KA2 or RPS6KA5; otherwise 0
   inputs: RSK1 (activates), RPS6KA1/2, RSK1/3 (activates), Camk2a/b (activates), GSK3b (inhibits), CAMKIV (activates), RPS6KA5/4, MSK1/2 (activates)
- Beta-catenin: level 1 if not GSK3b; otherwise 0
   inputs: GSK3b (inhibits)
- SRF: level 1 if RAC1p2 or CDC42 or ERK; otherwise 0
   inputs: ERK1/2, MAPK1/3 (activates), Phosphorylated RAC2 (activates), G25K (activates)
- Remodeling of Actin cytoskeleton: level 1 if ARP; otherwise 0
   inputs: ARP2/3 or ACTR2/3 (activates)
- PICytokines: level 1 if AP1 and NFkB and NFAT and not ZFP36; otherwise 0
   inputs: NFAT1/2 (activates), CREB1 (inhibits), p65/p50 dimer (activates), TTP (inhibits), cJUN/cFOS (activates)
- AICytokines: level 1 if CREB1 and AP1 and NFAT and not ZFP36; otherwise 0
   inputs: NFAT1/2 (activates), CREB1 (activates), TTP (inhibits), cJUN/cFOS (activates)
- Cell cycle progression: level 1 if NFAT and NFkB and AP1 and CREB1 and SRF and not CDKN1A and not CDKN1B; otherwise 0
   inputs: NFAT1/2 (activates), P21C (inhibits), CREB1 (activates), p65/p50 dimer (activates), cJUN/cFOS (activates), P27K (inhibits), SRF (activates)
- Survival: level 1 if AP1 and NFkB and CREB1 and NFAT and Bclxl and not Foxo1; otherwise 0
   inputs: FKHR (inhibits), NFAT1/2 (activates), CREB1 (activates), p65/p50 dimer (activates), BCL2L1 (activates), cJUN/cFOS (activates)
- Anergy: level 1 if NFAT and not AP1; otherwise 0
   inputs: NFAT1/2 (activates), cJUN/cFOS (inhibits)

This is TCR_TLR5_MergedModel_17July2018 (GINsim logical model, repository sybila/biodivine-boolean-models). (part 3 of 3)